Regulon: CNAG_00156 regulon (part 1 of 2)
Species: Cryptococcus neoformans H99
Database: YEASTRACT+
Systematic name: CNAG_00156
Product: hypothetical protein
Targets: 3115 genes: 0 with DNA binding evidence, 3115 with expression evidence, 0 with both
Sign: positive means that the factor raises the gene's expression

RNA-seq analysis - WT vs TF Deletion (indirect evidence; PMID 41597641). Strain H99. Condition: Cells grown at 24°C. YPD liquid medium; cells harvested in the exponential phase. Genes negatively regulated (16):
CNAG_00162, CNAG_00453, CNAG_06802, CNAG_04027, CNAG_06890, CNAG_06936, CNAG_06817, CNAG_00932, CNAG_05874, CNAG_04659, CNAG_01803, CNAG_06009, CNAG_06207, CNAG_06297, CNAG_06298, CNAG_05662

RNA-seq analysis - WT vs TF Deletion (indirect evidence; PMID 34624015). Strain H99. Condition: Cells grown in YPD liquid medium at 30°C for 12 hrs, diluted to A600 5.0, and spotted onto YPGlcN solid medium (1% yeast extract, 2% Bacto Peptone, 2% glucosamine, 2% Bacto Agar). Incubated at 30°C and harvested at 12 hrs. Genes negatively regulated (1417):
CNAG_00001, CNAG_00002, CNAG_00006, CNAG_00009, CNAG_00010, CNAG_00019, CNAG_00022, CNAG_00024, CNAG_00034, CNAG_00038, CNAG_00040, CNAG_00053, CNAG_00057, CNAG_00060, CNAG_00063, CNAG_00065, CNAG_00068, CNAG_00069, CNAG_07947, CNAG_00079, CNAG_00085, CNAG_00086, CNAG_00099, CNAG_00109, CNAG_00110,
CNAG_07311, CNAG_00115, CNAG_00116, CNAG_00120, CNAG_00122, CNAG_00123, CNAG_00125, CNAG_00149, CNAG_00164, CNAG_00166, CNAG_07314, CNAG_00172, CNAG_00179, CNAG_00188, CNAG_00191, CNAG_00192, CNAG_07322, CNAG_00231, CNAG_00232, CNAG_00235, CNAG_00236, CNAG_00237, CNAG_00250, CNAG_00259, CNAG_00265,
CNAG_00266, CNAG_00280, CNAG_00283, CNAG_00289, CNAG_00291, CNAG_00292, CNAG_00293, CNAG_07349, CNAG_00311, CNAG_00320, CNAG_00327, CNAG_00329, CNAG_00334, CNAG_00335, CNAG_07352, CNAG_00345, CNAG_00346, CNAG_00349, CNAG_07356, CNAG_00362, CNAG_00370, CNAG_00371, CNAG_00372, CNAG_00373, CNAG_00375,
CNAG_00384, CNAG_00392, CNAG_00399, CNAG_00406, CNAG_00409, CNAG_00413, CNAG_00417, CNAG_00433, CNAG_00434, CNAG_00435, CNAG_00440, CNAG_00442, CNAG_00455, CNAG_00462, CNAG_00471, CNAG_00475, CNAG_07363, CNAG_00488, CNAG_00502, CNAG_00504, CNAG_00509, CNAG_00510, CNAG_00512, CNAG_00514, CNAG_07365,
CNAG_00519, CNAG_00551, CNAG_00555, CNAG_00556, CNAG_00557, CNAG_00559, CNAG_00561, CNAG_00564, CNAG_00573, CNAG_00582, CNAG_00590, CNAG_00601, CNAG_00602, CNAG_00607, CNAG_00608, CNAG_00609, CNAG_00613, CNAG_07374, CNAG_00626, CNAG_00635, CNAG_00640, CNAG_00655, CNAG_00656, CNAG_00661, CNAG_00662,
CNAG_00665, CNAG_00670, CNAG_00672, CNAG_00674, CNAG_00677, CNAG_00681, CNAG_00684, CNAG_00686, CNAG_00688, CNAG_00697, CNAG_00701, CNAG_00703, CNAG_00705, CNAG_00707, CNAG_00709, CNAG_00715, CNAG_00716, CNAG_00722, CNAG_07382, CNAG_00727, CNAG_00733, CNAG_00737, CNAG_00739, CNAG_00743, CNAG_00746,
CNAG_00754, CNAG_00758, CNAG_00762, CNAG_00766, CNAG_00771, CNAG_00779, CNAG_00784, CNAG_00785, CNAG_00788, CNAG_00791, CNAG_00799, CNAG_00800, CNAG_00808, CNAG_00811, CNAG_00819, CNAG_00820, CNAG_00821, CNAG_00824, CNAG_00836, CNAG_00853, CNAG_00854, CNAG_07391, CNAG_07392, CNAG_06799, CNAG_06795,
CNAG_06794, CNAG_06775, CNAG_06774, CNAG_06770, CNAG_06767, CNAG_07962, CNAG_06764, CNAG_06760, CNAG_06759, CNAG_06752, CNAG_06751, CNAG_06747, CNAG_06746, CNAG_06745, CNAG_06744, CNAG_06725, CNAG_06723, CNAG_06718, CNAG_06710, CNAG_06706, CNAG_06705, CNAG_03595, CNAG_03602, CNAG_03604, CNAG_03622,
CNAG_03629, CNAG_03631, CNAG_03632, CNAG_03634, CNAG_03635, CNAG_03640, CNAG_03647, CNAG_03653, CNAG_03658, CNAG_03661, CNAG_03663, CNAG_03667, CNAG_03675, CNAG_03679, CNAG_03682, CNAG_03683, CNAG_03693, CNAG_03705, CNAG_07475, CNAG_03714, CNAG_03715, CNAG_03716, CNAG_03717, CNAG_03720, CNAG_03725,
CNAG_03726, CNAG_03730, CNAG_03731, CNAG_03746, CNAG_03747, CNAG_03755, CNAG_03761, CNAG_03770, CNAG_03772, CNAG_07965, CNAG_03779, CNAG_03780, CNAG_03786, CNAG_03787, CNAG_03789, CNAG_03794, CNAG_03812, CNAG_03859, CNAG_03861, CNAG_03863, CNAG_03864, CNAG_03872, CNAG_03875, CNAG_03878, CNAG_03883,
CNAG_03890, CNAG_03892, CNAG_03897, CNAG_03898, CNAG_03902, CNAG_03907, CNAG_03919, CNAG_03927, CNAG_03929, CNAG_03930, CNAG_03931, CNAG_03936, CNAG_03937, CNAG_03939, CNAG_03949, CNAG_03953, CNAG_03956, CNAG_03961, CNAG_03962, CNAG_03963, CNAG_03968, CNAG_07487, CNAG_07488, CNAG_03974, CNAG_03983,
CNAG_03984, CNAG_03985, CNAG_03986, CNAG_03991, CNAG_04004, CNAG_04005, CNAG_04010, CNAG_04011, CNAG_04018, CNAG_04021, CNAG_04024, CNAG_04029, CNAG_04044, CNAG_04045, CNAG_04048, CNAG_04052, CNAG_04053, CNAG_07491, CNAG_04062, CNAG_04064, CNAG_04068, CNAG_04079, CNAG_04080, CNAG_04097, CNAG_04098,
CNAG_04099, CNAG_06983, CNAG_06963, CNAG_03083, CNAG_03081, CNAG_03080, CNAG_03078, CNAG_03072, CNAG_03070, CNAG_03069, CNAG_03065, CNAG_03056, CNAG_03053, CNAG_03052, CNAG_03049, CNAG_03048, CNAG_03046, CNAG_03045, CNAG_03037, CNAG_03033, CNAG_03015, CNAG_07968, CNAG_03014, CNAG_03012, CNAG_03000,
CNAG_02998, CNAG_02994, CNAG_02993, CNAG_02976, CNAG_02974, CNAG_02967, CNAG_02963, CNAG_02948, CNAG_07511, CNAG_02944, CNAG_02938, CNAG_02935, CNAG_02928, CNAG_02919, CNAG_02917, CNAG_02916, CNAG_02911, CNAG_02910, CNAG_02896, CNAG_02891, CNAG_02880, CNAG_02878, CNAG_02870, CNAG_02868, CNAG_02858,
CNAG_02854, CNAG_02850, CNAG_02847, CNAG_02846, CNAG_02842, CNAG_02840, CNAG_07518, CNAG_07519, CNAG_02833, CNAG_02830, CNAG_02829, CNAG_02824, CNAG_02822, CNAG_02816, CNAG_02814, CNAG_02810, CNAG_02803, CNAG_02802, CNAG_02800, CNAG_02799, CNAG_02798, CNAG_02797, CNAG_02790, CNAG_02785, CNAG_02784,
CNAG_02781, CNAG_02777, CNAG_02776, CNAG_02775, CNAG_02772, CNAG_02763, CNAG_02754, CNAG_02752, CNAG_02740, CNAG_02739, CNAG_02738, CNAG_02729, CNAG_02726, CNAG_02724, CNAG_02722, CNAG_02721, CNAG_02718, CNAG_07969, CNAG_02714, CNAG_02705, CNAG_02692, CNAG_02690, CNAG_02687, CNAG_02675, CNAG_02673,
CNAG_02657, CNAG_02655, CNAG_07535, CNAG_07162, CNAG_07553, CNAG_07557, CNAG_07561, CNAG_07567, CNAG_07570, CNAG_07572, CNAG_02588, CNAG_02583, CNAG_02580, CNAG_02577, CNAG_02569, CNAG_02565, CNAG_02563, CNAG_06891, CNAG_06893, CNAG_06900, CNAG_06906, CNAG_06916, CNAG_06918, CNAG_06927, CNAG_07583,
CNAG_06935, CNAG_04934, CNAG_04948, CNAG_04949, CNAG_04953, CNAG_04957, CNAG_04968, CNAG_04969, CNAG_04976, CNAG_04978, CNAG_04985, CNAG_04994, CNAG_07801, CNAG_04999, CNAG_05011, CNAG_05022, CNAG_05028, CNAG_05040, CNAG_05041, CNAG_05050, CNAG_05057, CNAG_05059, CNAG_05060, CNAG_05061, CNAG_05069,
CNAG_05081, CNAG_05091, CNAG_05105, CNAG_05110, CNAG_05111, CNAG_05112, CNAG_05125, CNAG_05130, CNAG_05131, CNAG_05132, CNAG_05145, CNAG_05149, CNAG_05173, CNAG_07817, CNAG_05178, CNAG_05179, CNAG_07974, CNAG_05190, CNAG_05194, CNAG_05196, CNAG_05197, CNAG_05199, CNAG_05219, CNAG_05221, CNAG_05227,
CNAG_05228, CNAG_05232, CNAG_05238, CNAG_05241, CNAG_05245, CNAG_05247, CNAG_07822, CNAG_05262, CNAG_05273, CNAG_05293, CNAG_05297, CNAG_05305, CNAG_05309, CNAG_07830, CNAG_06865, CNAG_06849, CNAG_06847, CNAG_06846, CNAG_06840, CNAG_06829, CNAG_06828, CNAG_06820, CNAG_07404, CNAG_06811, CNAG_01455,
CNAG_01454, CNAG_07413, CNAG_07414, CNAG_01443, CNAG_01437, CNAG_07415, CNAG_01430, CNAG_01428, CNAG_01425, CNAG_01416, CNAG_01411, CNAG_01404, CNAG_01397, CNAG_01395, CNAG_07419, CNAG_01390, CNAG_01389, CNAG_01381, CNAG_01380, CNAG_01372, CNAG_01371, CNAG_01361, CNAG_01359, CNAG_01355, CNAG_01354,
CNAG_07423, CNAG_07424, CNAG_01348, CNAG_01341, CNAG_01335, CNAG_01333, CNAG_01332, CNAG_01323, CNAG_01321, CNAG_01320, CNAG_07426, CNAG_01307, CNAG_01300, CNAG_01291, CNAG_01290, CNAG_01287, CNAG_01285, CNAG_01283, CNAG_01281, CNAG_01279, CNAG_07428, CNAG_01277, CNAG_01276, CNAG_01273, CNAG_01264,
CNAG_01263, CNAG_01262, CNAG_06946, CNAG_06949, CNAG_01253, CNAG_01250, CNAG_01235, CNAG_01229, CNAG_01224, CNAG_01223, CNAG_01222, CNAG_01220, CNAG_01204, CNAG_01202, CNAG_01200, CNAG_01199, CNAG_01197, CNAG_01196, CNAG_01182, CNAG_01181, CNAG_01180, CNAG_01179, CNAG_01170, CNAG_01157, CNAG_01154,
CNAG_01153, CNAG_01152, CNAG_01148, CNAG_01145, CNAG_01144, CNAG_01143, CNAG_01140, CNAG_01136, CNAG_01123, CNAG_01120, CNAG_01118, CNAG_01113, CNAG_01111, CNAG_01107, CNAG_01105, CNAG_01104, CNAG_01101, CNAG_01098, CNAG_01097, CNAG_01096, CNAG_01092, CNAG_01091, CNAG_01089, CNAG_01082, CNAG_01064,
CNAG_01055, CNAG_01051, CNAG_01049, CNAG_01047, CNAG_01046, CNAG_01043, CNAG_01023, CNAG_01021, CNAG_01020, CNAG_01019, CNAG_01018, CNAG_01011, CNAG_01010, CNAG_01004, CNAG_00990, CNAG_00989, CNAG_00986, CNAG_00984, CNAG_00966, CNAG_07445, CNAG_00961, CNAG_00935, CNAG_00932, CNAG_00930, CNAG_00909,
CNAG_00899, CNAG_00895, CNAG_00891, CNAG_00874, CNAG_00869, CNAG_00867, CNAG_00866, CNAG_07456, CNAG_00861, CNAG_02546, CNAG_02545, CNAG_02542, CNAG_02541, CNAG_02534, CNAG_02529, CNAG_02527, CNAG_02511, CNAG_02509, CNAG_02508, CNAG_02507, CNAG_02506, CNAG_02504, CNAG_02503, CNAG_02496, CNAG_02495,
CNAG_02486, CNAG_02479, CNAG_02478, CNAG_02471, CNAG_02469, CNAG_07630, CNAG_02443, CNAG_02431, CNAG_02427, CNAG_02426, CNAG_02422, CNAG_02413, CNAG_02406, CNAG_02394, CNAG_02386, CNAG_02385, CNAG_02383, CNAG_02378, CNAG_02376, CNAG_07633, CNAG_02359, CNAG_02358, CNAG_02356, CNAG_02355, CNAG_02354,
CNAG_02353, CNAG_02348, CNAG_02347, CNAG_02338, CNAG_02335, CNAG_02332, CNAG_02331, CNAG_02330, CNAG_02323, CNAG_02316, CNAG_02315, CNAG_02314, CNAG_02310, CNAG_02300, CNAG_02294, CNAG_02292, CNAG_02291, CNAG_02280, CNAG_07635, CNAG_07636, CNAG_07637, CNAG_02270, CNAG_02267, CNAG_07164, CNAG_02257,
CNAG_02236, CNAG_02235, CNAG_02234, CNAG_02232, CNAG_02222, CNAG_02212, CNAG_02208, CNAG_02204, CNAG_02202, CNAG_02198, CNAG_02193, CNAG_02182, CNAG_02180, CNAG_02171, CNAG_02159, CNAG_02144, CNAG_02143, CNAG_02140, CNAG_02136, CNAG_02134, CNAG_02133, CNAG_02128, CNAG_02120, CNAG_02106, CNAG_02095,
CNAG_02093, CNAG_02090, CNAG_02088, CNAG_02084, CNAG_02083, CNAG_02079, CNAG_02077, CNAG_02075, CNAG_02067, CNAG_02065, CNAG_02060, CNAG_02059, CNAG_02055, CNAG_02038, CNAG_02037, CNAG_02036, CNAG_02028, CNAG_02025, CNAG_06534, CNAG_06540, CNAG_06545, CNAG_06546, CNAG_06563, CNAG_06566, CNAG_06567,
CNAG_06568, CNAG_06576, CNAG_06599, CNAG_06602, CNAG_06605, CNAG_06607, CNAG_06608, CNAG_06611, CNAG_07664, CNAG_06624, CNAG_06626, CNAG_06631, CNAG_06633, CNAG_06637, CNAG_06644, CNAG_06646, CNAG_06647, CNAG_06663, CNAG_06665, CNAG_06668, CNAG_06674, CNAG_06676, CNAG_06690, CNAG_06692, CNAG_06694,
CNAG_05679, CNAG_07667, CNAG_05682, CNAG_05683, CNAG_05686, CNAG_05688, CNAG_05689, CNAG_05699, CNAG_05700, CNAG_05701, CNAG_05702, CNAG_05712, CNAG_05725, CNAG_05726, CNAG_05730, CNAG_05739, CNAG_05742, CNAG_05745, CNAG_05749, CNAG_05751, CNAG_05752, CNAG_07671, CNAG_05755, CNAG_05761, CNAG_05762,
CNAG_05763, CNAG_05764, CNAG_05769, CNAG_05787, CNAG_05800, CNAG_05802, CNAG_05805, CNAG_05808, CNAG_05809, CNAG_05811, CNAG_05814, CNAG_05816, CNAG_05825, CNAG_05839, CNAG_05841, CNAG_05853, CNAG_05854, CNAG_05863, CNAG_05875, CNAG_05880, CNAG_07680, CNAG_05886, CNAG_05890, CNAG_05892, CNAG_05896,
CNAG_05897, CNAG_05898, CNAG_05901, CNAG_05904, CNAG_05908, CNAG_05909, CNAG_05917, CNAG_05918, CNAG_05926, CNAG_05927, CNAG_05931, CNAG_05932, CNAG_05934, CNAG_05935, CNAG_07699, CNAG_05967, CNAG_05972, CNAG_05975, CNAG_05979, CNAG_05980, CNAG_05982, CNAG_03084, CNAG_03098, CNAG_03099, CNAG_03100,
CNAG_03106, CNAG_03109, CNAG_03113, CNAG_03116, CNAG_03125, CNAG_03127, CNAG_03158, CNAG_03165, CNAG_03166, CNAG_03167, CNAG_03170, CNAG_03184, CNAG_03185, CNAG_03198, CNAG_03212, CNAG_03213, CNAG_03221, CNAG_03226, CNAG_03239, CNAG_03250, CNAG_03258, CNAG_03260, CNAG_03261, CNAG_03263, CNAG_03268,
CNAG_03270, CNAG_03280, CNAG_03283, CNAG_03291, CNAG_03295, CNAG_03298, CNAG_03300, CNAG_03301, CNAG_03303, CNAG_03304, CNAG_03310, CNAG_03311, CNAG_03322, CNAG_03323, CNAG_03326, CNAG_03328, CNAG_03331, CNAG_03332, CNAG_03335, CNAG_03341, CNAG_03343, CNAG_03353, CNAG_03355, CNAG_03358, CNAG_03359,
CNAG_03361, CNAG_03364, CNAG_03382, CNAG_03383, CNAG_03389, CNAG_03395, CNAG_03396, CNAG_03397, CNAG_03402, CNAG_07729, CNAG_03416, CNAG_03426, CNAG_03433, CNAG_03435, CNAG_03441, CNAG_03453, CNAG_03456, CNAG_03458, CNAG_03473, CNAG_03480, CNAG_03482, CNAG_03484, CNAG_03497, CNAG_03509, CNAG_03510,
CNAG_03511, CNAG_03512, CNAG_03513, CNAG_07740, CNAG_03516, CNAG_03517, CNAG_03524, CNAG_03525, CNAG_07745, CNAG_03539, CNAG_03544, CNAG_03545, CNAG_03552, CNAG_03555, CNAG_03572, CNAG_03576, CNAG_03577, CNAG_07748, CNAG_03586, CNAG_03592, CNAG_06993, CNAG_07752, CNAG_06966, CNAG_06969, CNAG_04101,
CNAG_04114, CNAG_07756, CNAG_04115, CNAG_04132, CNAG_04148, CNAG_04152, CNAG_04153, CNAG_04155, CNAG_04156, CNAG_04157, CNAG_04161, CNAG_04168, CNAG_04169, CNAG_04177, CNAG_04180, CNAG_04182, CNAG_04183, CNAG_04186, CNAG_04188, CNAG_04195, CNAG_04206, CNAG_04212, CNAG_04218, CNAG_04224, CNAG_04227,
CNAG_04235, CNAG_04245, CNAG_04259, CNAG_04260, CNAG_04261, CNAG_04265, CNAG_04266, CNAG_04276, CNAG_04277, CNAG_04284, CNAG_04286, CNAG_04290, CNAG_04292, CNAG_04297, CNAG_04307, CNAG_04311, CNAG_04312, CNAG_04315, CNAG_04319, CNAG_04322, CNAG_04324, CNAG_04326, CNAG_04334, CNAG_04338, CNAG_04340,
CNAG_04342, CNAG_04343, CNAG_04346, CNAG_04351, CNAG_04356, CNAG_04360, CNAG_04361, CNAG_04363, CNAG_04373, CNAG_04378, CNAG_04382, CNAG_04383, CNAG_04400, CNAG_04402, CNAG_04408, CNAG_04412, CNAG_04415, CNAG_04437, CNAG_04440, CNAG_04445, CNAG_04448, CNAG_04452, CNAG_04475, CNAG_07771, CNAG_07774,
CNAG_07776, CNAG_04494, CNAG_04496, CNAG_04500, CNAG_04502, CNAG_04512, CNAG_04515, CNAG_04516, CNAG_04517, CNAG_07778, CNAG_04541, CNAG_04544, CNAG_07020, CNAG_07782, CNAG_06999, CNAG_07000, CNAG_07784, CNAG_07790, CNAG_07791, CNAG_04927, CNAG_04926, CNAG_04919, CNAG_07839, CNAG_04914, CNAG_04905,
CNAG_07842, CNAG_04884, CNAG_04883, CNAG_04879, CNAG_04876, CNAG_04873, CNAG_04854, CNAG_04845, CNAG_04844, CNAG_04832, CNAG_04831, CNAG_04829, CNAG_04825, CNAG_04823, CNAG_04822, CNAG_04807, CNAG_04801, CNAG_04799, CNAG_04798, CNAG_04795, CNAG_04790, CNAG_04789, CNAG_07851, CNAG_04776, CNAG_04775,
CNAG_04773, CNAG_04768, CNAG_04767, CNAG_04762, CNAG_04744, CNAG_04734, CNAG_04731, CNAG_04726, CNAG_04710, CNAG_04707, CNAG_04705, CNAG_04704, CNAG_04698, CNAG_04696, CNAG_04692, CNAG_04688, CNAG_04687, CNAG_07856, CNAG_04683, CNAG_04679, CNAG_04678, CNAG_04677, CNAG_04676, CNAG_04667, CNAG_04664,
CNAG_04663, CNAG_04657, CNAG_04656, CNAG_04650, CNAG_04648, CNAG_07857, CNAG_04635, CNAG_04631, CNAG_04628, CNAG_04621, CNAG_04620, CNAG_04614, CNAG_04612, CNAG_04603, CNAG_04599, CNAG_04588, CNAG_04585, CNAG_04584, CNAG_04575, CNAG_07586, CNAG_01461, CNAG_01470, CNAG_01471, CNAG_01479, CNAG_01480,
CNAG_01485, CNAG_01486, CNAG_01489, CNAG_01491, CNAG_01496, CNAG_01512, CNAG_01520, CNAG_01528, CNAG_01529, CNAG_01542, CNAG_01560, CNAG_01565, CNAG_01566, CNAG_01572, CNAG_01574, CNAG_01576, CNAG_01577, CNAG_01578, CNAG_01586, CNAG_01590, CNAG_01596, CNAG_01597, CNAG_01598, CNAG_01599, CNAG_01604,
CNAG_01608, CNAG_01611, CNAG_07594, CNAG_01620, CNAG_01621, CNAG_01622, CNAG_01623, CNAG_01624, CNAG_01625, CNAG_01627, CNAG_01628, CNAG_01629, CNAG_01638, CNAG_01648, CNAG_01650, CNAG_01656, CNAG_01657, CNAG_01664, CNAG_01676, CNAG_01679, CNAG_01681, CNAG_01683, CNAG_07597, CNAG_01686, CNAG_01688,
CNAG_01693, CNAG_01697, CNAG_01701, CNAG_01703, CNAG_01721, CNAG_01726, CNAG_01742, CNAG_01744, CNAG_07599, CNAG_01752, CNAG_01753, CNAG_01761, CNAG_01772, CNAG_01776, CNAG_01788, CNAG_01789, CNAG_01791, CNAG_01792, CNAG_01799, CNAG_01800, CNAG_01803, CNAG_01810, CNAG_01813, CNAG_01818, CNAG_01819,
CNAG_01820, CNAG_01823, CNAG_01825, CNAG_01828, CNAG_07608, CNAG_07609, CNAG_01833, CNAG_01839, CNAG_01852, CNAG_01864, CNAG_01874, CNAG_01877, CNAG_01881, CNAG_01883, CNAG_01884, CNAG_01890, CNAG_01894, CNAG_01895, CNAG_01896, CNAG_01898, CNAG_01903, CNAG_01907, CNAG_01908, CNAG_01914, CNAG_01915,
CNAG_01916, CNAG_01917, CNAG_01922, CNAG_01943, CNAG_01947, CNAG_01949, CNAG_01951, CNAG_01959, CNAG_01961, CNAG_01976, CNAG_01983, CNAG_01984, CNAG_01990, CNAG_01991, CNAG_01993, CNAG_01995, CNAG_01996, CNAG_02000, CNAG_02007, CNAG_02012, CNAG_02018, CNAG_06956, CNAG_07026, CNAG_05997, CNAG_06002,
CNAG_06003, CNAG_06008, CNAG_06063, CNAG_06064, CNAG_06068, CNAG_06072, CNAG_06076, CNAG_06079, CNAG_06087, CNAG_06092, CNAG_06093, CNAG_06095, CNAG_06096, CNAG_06101, CNAG_06113, CNAG_06115, CNAG_06125, CNAG_06126, CNAG_06138, CNAG_06140, CNAG_06141, CNAG_06143, CNAG_06144, CNAG_06147, CNAG_06159,
CNAG_06162, CNAG_06180, CNAG_06182, CNAG_06183, CNAG_06205, CNAG_06207, CNAG_06214, CNAG_06219, CNAG_06220, CNAG_06221, CNAG_06222, CNAG_06224, CNAG_06226, CNAG_06228, CNAG_06231, CNAG_06235, CNAG_06236, CNAG_06246, CNAG_06247, CNAG_07917, CNAG_07008, CNAG_07009, CNAG_07922, CNAG_06267, CNAG_07923,
CNAG_07926, CNAG_06272, CNAG_06273, CNAG_06274, CNAG_06279, CNAG_07927, CNAG_06289, CNAG_06313, CNAG_06314, CNAG_06316, CNAG_06320, CNAG_06342, CNAG_06350, CNAG_06354, CNAG_06355, CNAG_06380, CNAG_06381, CNAG_06386, CNAG_06388, CNAG_06391, CNAG_06392, CNAG_06401, CNAG_06404, CNAG_06405, CNAG_06407,
CNAG_06408, CNAG_06428, CNAG_06432, CNAG_06434, CNAG_06436, CNAG_06437, CNAG_06441, CNAG_07940, CNAG_06447, CNAG_07941, CNAG_06486, CNAG_06487, CNAG_06491, CNAG_06510, CNAG_06516, CNAG_06517, CNAG_06521, CNAG_07043, CNAG_05333, CNAG_05339, CNAG_05342, CNAG_07032, CNAG_07033, CNAG_05350, CNAG_05357,
CNAG_05365, CNAG_05372, CNAG_05380, CNAG_05390, CNAG_05391, CNAG_05398, CNAG_05402, CNAG_05434, CNAG_05437, CNAG_05438, CNAG_05459, CNAG_05462, CNAG_05464, CNAG_05465, CNAG_08025, CNAG_05466, CNAG_05479, CNAG_05480, CNAG_05485, CNAG_08026, CNAG_05498, CNAG_05499, CNAG_05503, CNAG_07884, CNAG_05507,
CNAG_05512, CNAG_05514, CNAG_05515, CNAG_05522, CNAG_05523, CNAG_05524, CNAG_05525, CNAG_05529, CNAG_05530, CNAG_05541, CNAG_05555, CNAG_05556, CNAG_05557, CNAG_05563, CNAG_05565, CNAG_05568, CNAG_05575, CNAG_05576, CNAG_05578, CNAG_05579, CNAG_05583, CNAG_05584, CNAG_05586, CNAG_07887, CNAG_05591,
CNAG_05596, CNAG_05597, CNAG_05605, CNAG_05606, CNAG_07888, CNAG_05609, CNAG_07889, CNAG_05614, CNAG_05621, CNAG_05631, CNAG_05637, CNAG_05651, CNAG_05655, CNAG_05657, CNAG_05658, CNAG_05660, CNAG_05665

RNA-seq analysis - WT vs TF Deletion (indirect evidence; PMID 34624015). Strain H99. Condition: Cells grown in YPD liquid medium at 30°C for 12 hrs, diluted to A600 5.0, and spotted onto YPGlcN solid medium (1% yeast extract, 2% Bacto Peptone, 2% glucosamine, 2% Bacto Agar). Incubated at 30°C and harvested at 12 hrs. Genes positively regulated (1587):
CNAG_00005, CNAG_00011, CNAG_00015, CNAG_00023, CNAG_00025, CNAG_00027, CNAG_00036, CNAG_00039, CNAG_00045, CNAG_00047, CNAG_00055, CNAG_00056, CNAG_00064, CNAG_00070, CNAG_00072, CNAG_00073, CNAG_00074, CNAG_00077, CNAG_00080, CNAG_00093, CNAG_00126, CNAG_00129, CNAG_00136, CNAG_00148, CNAG_00150,
CNAG_00156, CNAG_00157, CNAG_00167, CNAG_07315, CNAG_00174, CNAG_00178, CNAG_00182, CNAG_00184, CNAG_00185, CNAG_00190, CNAG_07324, CNAG_07327, CNAG_07328, CNAG_07333, CNAG_07029, CNAG_07027, CNAG_00239, CNAG_07344, CNAG_00246, CNAG_00247, CNAG_00248, CNAG_00249, CNAG_00264, CNAG_00269, CNAG_00274,
CNAG_00275, CNAG_07114, CNAG_07346, CNAG_00287, CNAG_00300, CNAG_00301, CNAG_00308, CNAG_00309, CNAG_00322, CNAG_07351, CNAG_00330, CNAG_00336, CNAG_00337, CNAG_00342, CNAG_00354, CNAG_00355, CNAG_00356, CNAG_00359, CNAG_00366, CNAG_07358, CNAG_00390, CNAG_00398, CNAG_00404, CNAG_00405, CNAG_00407,
CNAG_00419, CNAG_00420, CNAG_00425, CNAG_00426, CNAG_07359, CNAG_00436, CNAG_00438, CNAG_00441, CNAG_00445, CNAG_00452, CNAG_00457, CNAG_00461, CNAG_00464, CNAG_00465, CNAG_00472, CNAG_00483, CNAG_00484, CNAG_00485, CNAG_00490, CNAG_07364, CNAG_00497, CNAG_00498, CNAG_00499, CNAG_00500, CNAG_00503,
CNAG_00507, CNAG_00508, CNAG_00515, CNAG_00521, CNAG_00524, CNAG_00525, CNAG_00526, CNAG_00528, CNAG_00537, CNAG_00542, CNAG_00543, CNAG_00544, CNAG_00545, CNAG_00546, CNAG_00547, CNAG_07367, CNAG_00565, CNAG_00568, CNAG_00572, CNAG_07369, CNAG_00581, CNAG_00583, CNAG_00586, CNAG_00587, CNAG_00588,
CNAG_00595, CNAG_00596, CNAG_00597, CNAG_00598, CNAG_00604, CNAG_00605, CNAG_00606, CNAG_07956, CNAG_00625, CNAG_00627, CNAG_00632, CNAG_00633, CNAG_00634, CNAG_00637, CNAG_00642, CNAG_00647, CNAG_00648, CNAG_00650, CNAG_00651, CNAG_00652, CNAG_00653, CNAG_00654, CNAG_00663, CNAG_00664, CNAG_00668,
CNAG_00675, CNAG_00679, CNAG_00682, CNAG_00691, CNAG_00692, CNAG_00696, CNAG_00713, CNAG_00717, CNAG_00728, CNAG_00730, CNAG_00735, CNAG_00736, CNAG_00738, CNAG_00740, CNAG_00749, CNAG_00768, CNAG_00769, CNAG_00772, CNAG_00774, CNAG_00776, CNAG_00777, CNAG_00778, CNAG_00787, CNAG_00789, CNAG_00790,
CNAG_00792, CNAG_00795, CNAG_00796, CNAG_00797, CNAG_00803, CNAG_00806, CNAG_00807, CNAG_00814, CNAG_00816, CNAG_00826, CNAG_00829, CNAG_00835, CNAG_00839, CNAG_00855, CNAG_00858, CNAG_06797, CNAG_06792, CNAG_06790, CNAG_06785, CNAG_06784, CNAG_06782, CNAG_06780, CNAG_06778, CNAG_06777, CNAG_06776,
CNAG_06773, CNAG_06772, CNAG_06762, CNAG_06758, CNAG_06749, CNAG_06748, CNAG_06740, CNAG_06727, CNAG_06726, CNAG_06722, CNAG_06714, CNAG_06712, CNAG_06703, CNAG_03607, CNAG_03608, CNAG_03609, CNAG_03617, CNAG_03626, CNAG_03628, CNAG_03637, CNAG_03638, CNAG_03639, CNAG_03648, CNAG_03650, CNAG_03654,
CNAG_03659, CNAG_03666, CNAG_03668, CNAG_03669, CNAG_03670, CNAG_03673, CNAG_03674, CNAG_03677, CNAG_03680, CNAG_03689, CNAG_07474, CNAG_03697, CNAG_03709, CNAG_03710, CNAG_03713, CNAG_03732, CNAG_03733, CNAG_03734, CNAG_03738, CNAG_03742, CNAG_07477, CNAG_03751, CNAG_03753, CNAG_03756, CNAG_07479,
CNAG_07480, CNAG_03763, CNAG_03764, CNAG_03767, CNAG_03768, CNAG_03775, CNAG_03782, CNAG_03783, CNAG_03790, CNAG_03791, CNAG_03795, CNAG_03796, CNAG_03805, CNAG_03807, CNAG_03808, CNAG_03816, CNAG_03822, CNAG_03825, CNAG_03829, CNAG_03832, CNAG_03834, CNAG_03841, CNAG_03842, CNAG_03847, CNAG_03849,
CNAG_03852, CNAG_03856, CNAG_03857, CNAG_03858, CNAG_03862, CNAG_03867, CNAG_03868, CNAG_03870, CNAG_03873, CNAG_07482, CNAG_03893, CNAG_03896, CNAG_03899, CNAG_03900, CNAG_03908, CNAG_03910, CNAG_03918, CNAG_03928, CNAG_03932, CNAG_03935, CNAG_03938, CNAG_03942, CNAG_03948, CNAG_03952, CNAG_03958,
CNAG_03959, CNAG_03973, CNAG_03976, CNAG_03978, CNAG_03981, CNAG_03998, CNAG_04002, CNAG_04006, CNAG_04009, CNAG_04013, CNAG_04016, CNAG_04017, CNAG_07489, CNAG_04025, CNAG_04028, CNAG_04032, CNAG_04036, CNAG_04039, CNAG_04059, CNAG_04060, CNAG_04074, CNAG_04077, CNAG_04078, CNAG_04083, CNAG_04084,
CNAG_04085, CNAG_04086, CNAG_04090, CNAG_04094, CNAG_04095, CNAG_07498, CNAG_06973, CNAG_07499, CNAG_03076, CNAG_03075, CNAG_03067, CNAG_03059, CNAG_03047, CNAG_03027, CNAG_03019, CNAG_03018, CNAG_03011, CNAG_03010, CNAG_03008, CNAG_03007, CNAG_03006, CNAG_03002, CNAG_03001, CNAG_02986, CNAG_02983,
